Pathway: Prostate cancer - Homo sapiens (human)
KEGG pathway hsa05215
Organism: Homo sapiens (human) (Eukaryotes > Animals > Mammals > Primates)
Class: Human Diseases > Cancer: specific types

Prostate cancer constitutes a major health problem in Western countries. It is the most frequently diagnosed cancer among men and the second leading cause of male cancer deaths. The identification of key molecular alterations in prostate-cancer cells implicates carcinogen defenses (GSTP1), growth-factor-signaling pathways (NKX3.1, PTEN, and p27), and androgens (AR) as critical determinants of the phenotype of prostate-cancer cells. Glutathione S-transferases (GSTP1) are detoxifying enzymes. Cells of prostatic intraepithelial neoplasia, devoid of GSTP1, undergo genomic damage mediated by carcinogens. NKX3.1, PTEN, and p27 regulate the growth and survival of prostate cells in the normal prostate. Inadequate levels of PTEN and NKX3.1 lead to a reduction in p27 levels and to increased proliferation and decreased apoptosis. Androgen receptor (AR) is a transcription factor that is normally activated by its androgen ligand. During androgen withdrawal therapy, the AR signal transduction pathway also could be activated by amplification of the AR gene, by AR gene mutations, or by altered activity of AR coactivators. Through these mechanisms, tumor cells lead to the emergence of androgen-independent prostate cancer.

## Interactions and regulation
* Key: -> activation, -| inhibition, => induced expression, =| repressed expression, --- binding, -+- dissociation, ..> indirect effect, -/- lost interaction, ... state change.
* GSTP1 -/- 2-Amino-1-methyl-6-phenylimidazo[4,5-b]pyridine
* CDKN1B -/- the complex of CDK2 + CCNE1/CCNE2
* the complex of CDK2 + CCNE1/CCNE2 phosphorylates RB1
* PTEN -/- Phosphatidylinositol-3,4,5-trisphosphate
* NKX3-1 -/- AKT3/AKT1/AKT2
* AKT3/AKT1/AKT2 -> MDM2; CHUK/IKBKB/IKBKG; MTOR (phosphorylation)
* AKT3/AKT1/AKT2 -| CASP9; BAD; FOXO1; CDKN1A; CDKN1B; GSK3B (phosphorylation)
* CHUK/IKBKB/IKBKG phosphorylates NFKBIA
* MDM2 -| TP53
* GSK3B -| CREB3 group (CREB3, CREB1, CREB3L4, ATF4, CREB3L2, CREB3L3, CREB3L1, CREB5); CTNNB1 (phosphorylation)
* CREB3 group -| CREBBP/EP300
* CREBBP/EP300 -/- TP53
* CTNNB1 -| CREBBP/EP300
* CTNNB1 -> LEF1 group (LEF1, TCF7, TCF7L2, TCF7L1)
* LEF1 group => CCND1
* E2F1/E2F2/E2F3 -+- RB1
* EGF group (EGF, IGF1, INS, PDGFA, PDGFB, PDGFC, TGFA, PDGFD) -> EGFR group (EGFR, ERBB2, FGFR1, FGFR2, IGF1R, INSRR, PDGFRA, PDGFRB)
* EGFR group -> PIK3CA group (PIK3CA, PIK3CB, PIK3CD, PIK3R1, PIK3R2, PIK3R3, P3R3URF-PIK3R3); GRB2
* PIK3CA group -> PDPK1; AKT3/AKT1/AKT2 via Phosphatidylinositol-3,4,5-trisphosphate
* PDPK1 -> AKT3/AKT1/AKT2 (phosphorylation)
* GRB2 -> SOS1/SOS2
* SOS1/SOS2 -> HRAS/KRAS/NRAS
* HRAS/KRAS/NRAS -> ARAF/RAF1/BRAF
* ARAF/RAF1/BRAF -> MAP2K1/MAP2K2 (phosphorylation)
* MAP2K1/MAP2K2 -> MAPK1/MAPK3 (phosphorylation)
* MAPK1/MAPK3 ..> AR
* AR => KLK3
* NFKB1/RELA -+- NFKBIA
* NFKB1/RELA => BCL2
* Dihydrotestosterone -> the complex of AR + HSP90AA1/HSP90AB1/HSP90B1
* the complex of AR + HSP90AA1/HSP90AB1/HSP90B1 -> AR
* Testosterone -> the complex of AR + HSP90AA1/HSP90AB1/HSP90B1
* Progesterone/Flutamide/Estradiol-17beta -> the complex of AR + HSP90AA1/HSP90AB1/HSP90B1

## Genes
* AKT3 (10000): AKT serine/threonine kinase 3 [K04456; EC 2.7.11.1]
* CDK2 (1017): cyclin dependent kinase 2 [K02206; EC 2.7.11.22]
* CDKN1A (1026): cyclin dependent kinase inhibitor 1A [K06625]
* CDKN1B (1027): cyclin dependent kinase inhibitor 1B [K06624]
* CREB3 (10488): cAMP responsive element binding protein 3 [K09048]
* P3R3URF-PIK3R3 (110117499): P3R3URF-PIK3R3 readthrough [K02649]
* SLC46A1 (113235): solute carrier family 46 member 1 [K14613]
* CHUK (1147): component of inhibitor of nuclear factor kappa B kinase complex [K04467; EC 2.7.11.10]
* CREB1 (1385): cAMP responsive element binding protein 1 [K05870]
* CREBBP (1387): CREB binding lysine acetyltransferase [K04498; EC 2.3.1.48]
* CREB3L4 (148327): cAMP responsive element binding protein 3 like 4 [K09048]
* CTNNB1 (1499): catenin beta 1 [K02105]
* E2F1 (1869): E2F transcription factor 1 [K06620, K17454]
* E2F2 (1870): E2F transcription factor 2 [K09389]
* E2F3 (1871): E2F transcription factor 3 [K06620]
* EGF (1950): epidermal growth factor [K04357]
* EGFR (1956): epidermal growth factor receptor [K04361; EC 2.7.10.1]
* EP300 (2033): EP300 lysine acetyltransferase [K04498; EC 2.3.1.48]
* ERBB2 (2064): erb-b2 receptor tyrosine kinase 2 [K05083; EC 2.7.10.1]
* AKT1 (207): AKT serine/threonine kinase 1 [K04456; EC 2.7.11.1]
* ERG (2078): ETS transcription factor ERG [K09435]
* AKT2 (208): AKT serine/threonine kinase 2 [K04456; EC 2.7.11.1]
* ETV5 (2119): ETS variant transcription factor 5 [K15593]
* FGFR1 (2260): fibroblast growth factor receptor 1 [K04362; EC 2.7.10.1]
* FGFR2 (2263): fibroblast growth factor receptor 2 [K05093; EC 2.7.10.1]
* FOXO1 (2308): forkhead box O1 [K07201]
* FOLH1 (2346): folate hydrolase 1 [K14592; EC 3.4.17.21]
* FOLR1 (2348): folate receptor alpha [K13649]
* FOLR2 (2350): folate receptor beta [K13649]
* FOLR3 (2352): folate receptor gamma [K13649]
* MTOR (2475): mechanistic target of rapamycin kinase [K07203; EC 2.7.11.1]
* GRB2 (2885): growth factor receptor bound protein 2 [K04364]
* GRM1 (2911): glutamate metabotropic receptor 1 [K04603]
* GRM5 (2915): glutamate metabotropic receptor 5 [K04604]
* GSK3B (2932): glycogen synthase kinase 3 beta [K03083; EC 2.7.11.26]
* GSTP1 (2950): glutathione S-transferase pi 1 [K23790; EC 2.5.1.18]
* HRAS (3265): HRas proto-oncogene, GTPase [K02833]
* HSP90AA1 (3320): heat shock protein 90 alpha family class A member 1 [K04079]
* HSP90AB1 (3326): heat shock protein 90 alpha family class B member 1 [K04079]
* IGF1 (3479): insulin like growth factor 1 [K05459]
* IGF1R (3480): insulin like growth factor 1 receptor [K05087; EC 2.7.10.1]
* KLK3 (354): kallikrein related peptidase 3 [K01351; EC 3.4.21.77]
* IKBKB (3551): inhibitor of nuclear factor kappa B kinase subunit beta [K07209; EC 2.7.11.10]
* INS (3630): insulin [K04526]
* INSRR (3645): insulin receptor related receptor [K05086; EC 2.7.10.1]
* AR (367): androgen receptor [K08557]
* ARAF (369): A-Raf proto-oncogene, serine/threonine kinase [K08845; EC 2.7.11.1]
* KRAS (3845): KRAS proto-oncogene, GTPase [K07827]
* MDM2 (4193): MDM2 proto-oncogene [K06643; EC 2.3.2.27]
* MMP3 (4314): matrix metallopeptidase 3 [K01394; EC 3.4.24.17]
* MMP9 (4318): matrix metallopeptidase 9 [K01403; EC 3.4.24.35]
* ATF4 (468): activating transcription factor 4 [K04374]
* NFKB1 (4790): nuclear factor kappa B subunit 1 [K02580]
* NFKBIA (4792): NFKB inhibitor alpha [K04734]
* NKX3-1 (4824): NK3 homeobox 1 [K09348]
* NRAS (4893): NRAS proto-oncogene, GTPase [K07828]
* LEF1 (51176): lymphoid enhancer binding factor 1 [K04492]
* PDGFA (5154): platelet derived growth factor subunit A [K04359]
* PDGFB (5155): platelet derived growth factor subunit B [K04359, K17386]
* PDGFRA (5156): platelet derived growth factor receptor alpha [K04363; EC 2.7.10.1]
* PDGFRB (5159): platelet derived growth factor receptor beta [K05089; EC 2.7.10.1]
* PDPK1 (5170): 3-phosphoinositide dependent protein kinase 1 [K06276; EC 2.7.11.1]
* PIK3CA (5290): phosphatidylinositol-4,5-bisphosphate 3-kinase catalytic subunit alpha [K00922; EC 2.7.1.153]
* PIK3CB (5291): phosphatidylinositol-4,5-bisphosphate 3-kinase catalytic subunit beta [K00922; EC 2.7.1.153]
* PIK3CD (5293): phosphatidylinositol-4,5-bisphosphate 3-kinase catalytic subunit delta [K00922; EC 2.7.1.153]
* PIK3R1 (5295): phosphoinositide-3-kinase regulatory subunit 1 [K02649]
* PIK3R2 (5296): phosphoinositide-3-kinase regulatory subunit 2 [K02649]
* PLAT (5327): plasminogen activator, tissue type [K01343; EC 3.4.21.68]
* PLAU (5328): plasminogen activator, urokinase [K01348; EC 3.4.21.73]
* MAPK1 (5594): mitogen-activated protein kinase 1 [K04371; EC 2.7.11.24]
* MAPK3 (5595): mitogen-activated protein kinase 3 [K04371; EC 2.7.11.24]
* PDGFC (56034): platelet derived growth factor C [K05450]
* MAP2K1 (5604): mitogen-activated protein kinase kinase 1 [K04368; EC 2.7.12.2]
* MAP2K2 (5605): mitogen-activated protein kinase kinase 2 [K04369; EC 2.7.12.2]
* BAD (572): BCL2 associated agonist of cell death [K02158]
* PTEN (5728): phosphatase and tensin homolog [K01110; EC 3.1.3.16, 3.1.3.48, 3.1.3.67]
* RAF1 (5894): Raf-1 proto-oncogene, serine/threonine kinase [K04366; EC 2.7.11.1]
* RB1 (5925): RB transcriptional corepressor 1 [K06618]
* CCND1 (595): cyclin D1 [K04503]
* BCL2 (596): BCL2 apoptosis regulator [K02161]
* RELA (5970): RELA proto-oncogene, NF-kB subunit [K04735]
* CREB3L2 (64764): cAMP responsive element binding protein 3 like 2 [K09048]
* SLC19A1 (6573): solute carrier family 19 member 1 [K14609]
* SOS1 (6654): SOS Ras/Rac guanine nucleotide exchange factor 1 [K03099]
* SOS2 (6655): SOS Ras/Rho guanine nucleotide exchange factor 2 [K03099]
* SPINT1 (6692): serine peptidase inhibitor, Kunitz type 1 [K15619]
* SRD5A2 (6716): steroid 5 alpha-reductase 2 [K12344; EC 1.3.1.22]
* BRAF (673): B-Raf proto-oncogene, serine/threonine kinase [K04365; EC 2.7.11.1]
* TCF7 (6932): transcription factor 7 [K02620]
* TCF7L2 (6934): transcription factor 7 like 2 [K04491]
* ZEB1 (6935): zinc finger E-box binding homeobox 1 [K09299]
* TGFA (7039): transforming growth factor alpha [K08774]
* TMPRSS2 (7113): transmembrane serine protease 2 [K09633; EC 3.4.21.122]
* TP53 (7157): tumor protein p53 [K04451]
* HSP90B1 (7184): heat shock protein 90 beta family member 1 [K09487]
* IL1R2 (7850): interleukin 1 receptor type 2 [K04387]
* PDGFD (80310): platelet derived growth factor D [K05450]
* TCF7L1 (83439): transcription factor 7 like 1 [K04490]
* CASP9 (842): caspase 9 [K04399; EC 3.4.22.62]
* CREB3L3 (84699): cAMP responsive element binding protein 3 like 3 [K09048]
* PIK3R3 (8503): phosphoinositide-3-kinase regulatory subunit 3 [K02649]
* IKBKG (8517): inhibitor of nuclear factor kappa B kinase regulatory subunit gamma [K07210]
* CCNE1 (898): cyclin E1 [K06626]
* CREB3L1 (90993): cAMP responsive element binding protein 3 like 1 [K09048]
* CCNE2 (9134): cyclin E2 [K06626]
* CREB5 (9586): cAMP responsive element binding protein 5 [K09047]

## Compounds on the reference map, across all species
L-Glutamate; Androstenedione; Progesterone; Folate; Testosterone; Cortisol; Cortisone; Estradiol-17beta; N-Acetyl-L-aspartate; Dehydroepiandrosterone; Dihydrotestosterone; Phosphatidylinositol-3,4,5-trisphosphate; Flutamide; N-Acetylaspartylglutamate; 2-Amino-1-methyl-6-phenylimidazo[4,5-b]pyridine

## Network elements
* Mutation-inactivated PTEN to PI3K signaling pathway (N00052): PTEN* // PIP3 -> AKT
* Loss of NKX3-1 to PI3K signaling pathway (N00082): NKX3-1* // AKT -| BAD
* Amplified AR to androgen receptor signaling pathway (N00084): (T,DHT) -> AR* => KLK3
* Mutation-activated AR to androgen receptor signaling pathway (N00085): (T,DHT,E2,P4,FLUT,DHA,A4,F,E) -> AR* => KLK3
* Loss of CDKN1B to p27-cell cycle G1/S (N00093): CDKN1B* // (CCNE+CDK2) -> RB1 // E2F

## Diseases
* Prostate cancer (H00024)

## Drugs
* Flutamide (JP19/USP/INN); Bicalutamide (JP19/USP/INN); Nilutamide (USAN/INN); Chlormadinone acetate (JP19/USAN); Capromab pendetide (USAN); Indium In 111 capromab pendetide (USP); Iofolastat I 123 (USAN); Enzalutamide (JAN/USAN); Apalutamide (JAN/INN); Darolutamide (JAN/USAN/INN); Acapatamab (USAN); Piflufolastat F-18 (USAN); Gallium Ga 68 gozetotide (USAN); Lutetium Lu 177 vipivotide tetraxetan (USAN); Nezastomig (USAN); Flotufolastat F18 gallium (USAN); Abefolastat tesaroxetan (USAN/INN); Vidoflufolastat F 18 (USAN)

## Related pathways
* Steroid hormone biosynthesis; MAPK signaling pathway; Cytokine-cytokine receptor interaction; Cell cycle; p53 signaling pathway; PI3K-Akt signaling pathway; Apoptosis; Folate transport and metabolism; Transcriptional misregulation in cancer

## References
* Nelson WG et al. Prostate cancer. N Engl J Med 349:366-81 (2003) doi:10.1056/NEJMra021562
* Li L et al. The emerging role of the PI3-K-Akt pathway in prostate cancer progression. Prostate Cancer Prostatic Dis 8:108-18 (2005) doi:10.1038/sj.pcan.4500776
* Pienta KJ and Bradley D. Mechanisms underlying the development of androgen-independent prostate cancer. Clin Cancer Res 12:1665-71 (2006) doi:10.1158/1078-0432.CCR-06-0067
* Feldman BJ and Feldman D. The development of androgen-independent prostate cancer. Nat Rev Cancer 1:34-45 (2001) doi:10.1038/35094009
* Heinlein CA and Chang C. Androgen receptor in prostate cancer. Endocr Rev 25:276-308 (2004) doi:10.1210/er.2002-0032
* Koivisto P et al. Androgen receptor gene and hormonal therapy failure of prostate cancer. Am J Pathol 152:1-9 (1998) PMID:9422516
* Zhao XY et al. Glucocorticoids can promote androgen-independent growth of prostate cancer cells through a mutated androgen receptor. Nat Med 6:703-6 (2000) doi:10.1038/76287
* Macri E and Loda M. Role of p27 in prostate carcinogenesis. Cancer Metastasis Rev 17:337-44 (1998) doi:10.1023/A:1006133620914
* Steers WD. 5alpha-reductase activity in the prostate. Urology 58:17-24; discussion 24 (2001) doi:10.1016/S0090-4295(01)01299-7
* Lin D et al. Effects of human and rat glutathione S-transferases on the covalent DNA binding of the N-acetoxy derivatives of heterocyclic amine carcinogens in vitro: a possible mechanism of organ specificity in their carcinogenesis. Cancer Res 54:4920-6 (1994) PMID:8069858
* Grimes CA and Jope RS. The multifaceted roles of glycogen synthase kinase 3beta in cellular signaling. Prog Neurobiol 65:391-426 (2001) doi:10.1016/S0301-0082(01)00011-9
* Leshem O et al. TMPRSS2/ERG promotes epithelial to mesenchymal transition through the ZEB1/ZEB2 axis in a prostate cancer model. PLoS One 6:e21650 (2011) doi:10.1371/journal.pone.0021650
* Yu J et al. An integrated network of androgen receptor, polycomb, and TMPRSS2-ERG gene fusions in prostate cancer progression. Cancer Cell 17:443-54 (2010) doi:10.1016/j.ccr.2010.03.018
* Squire JA. TMPRSS2-ERG and PTEN loss in prostate cancer. Nat Genet 41:509-10 (2009) doi:10.1038/ng0509-509
* Adamo P and Ladomery MR. The oncogene ERG: a key factor in prostate cancer. Oncogene 35:403-14 (2016) doi:10.1038/onc.2015.109
* Burdova A et al. TMPRSS2-ERG gene fusion in prostate cancer. Biomed Pap Med Fac Univ Palacky Olomouc Czech Repub 158:502-10 (2014) doi:10.5507/bp.2014.065
* Helgeson BE et al. Characterization of TMPRSS2:ETV5 and SLC45A3:ETV5 gene fusions in prostate cancer. Cancer Res 68:73-80 (2008) doi:10.1158/0008-5472.CAN-07-5352
* Kim H et al. Estradiol-ERbeta2 signaling axis confers growth and migration of CRPC cells through TMPRSS2-ETV5 gene fusion. Oncotarget 8:62820-62833 (2017) doi:10.18632/oncotarget.11355
* Bakht MK and Beltran H. Biological determinants of PSMA expression, regulation and heterogeneity in prostate cancer. Nat Rev Urol 22:26-45 (2025) doi:10.1038/s41585-024-00900-z
